Targets of TOA2
Saccharomyces cerevisiae S288C, Saccharomyces Genome Database

Regulator gene: YKL058W, transcription initiation factor IIA subunit gamma

Targets (6):
- HSP26 (YBR072W), chaperone protein HSP26: chromatin immunoprecipitation-chip, cellular response to heat
- PET100 (YDR079W), Pet100p: chromatin immunoprecipitation-chip, cellular response to heat
- UBP3 (YER151C), mRNA-binding ubiquitin-specific protease UBP3: chromatin immunoprecipitation-chip, cellular response to heat
- PLB2 (YMR006C), lysophospholipase: chromatin immunoprecipitation-chip, cellular response to heat
- PDR16 (YNL231C), phosphatidylinositol transporter: chromatin immunoprecipitation-chip, cellular response to heat
- SPO24 (YPR036W-A), Spo24p: chromatin immunoprecipitation-chip, cellular response to heat
